# ACAP1 protein (gene ACAP1, UniProt A6QQE2, BMDBP02306)

Organism: Bos taurus
Type: enzyme
General function: Involved in ARF GTPase activator activity

## Associated metabolites
Zinc